Pathway figure: Suppression of adult cytogenesis in the rat brain leads to sex‐differentiated disruption of the HPA axis activity
Paper: Suppression of adult cytogenesis in the rat brain leads to sex‐differentiated disruption of the HPA axis activity. Tiago Silveira‐Rosa, et al. Cell Prolif. 2022 Feb;55(2):e13165. PMC8828259, F4

Caption: Schematic representation of the alterations in GFAP‐Tk female rats after adult cytogenesis ablation. Environmental information is sent from the lateral entorhinal cortex (LEC) through the perforant pathway to the hippocampus, where adult‐born neurons are involved in processing and integrating new memories. In their absence, as happens in adult GFAP‐Tk rats treated with ganciclovir (GCV), the hippocampal output to downstream centres is compromised. In this work, female GFAP‐Tk rats showed disrupted CORT secretion, heightened, yet delayed, stress response and BLA hypertrophy
